iECOK1_1307: purine metabolism
Organism: Escherichia coli IHE3034
1 reaction and 1 gene.

- ATP + DAMP <-> ADP + DADP in the cytosol. Deoxyadenylate kinase (EC 2.7.4.11, 2.7.4.13, 2.7.4.3), encoded by adk.